Cd96
Organism: Mus musculus
Protein name: T-cell surface protein tactile

Ligands in cell-cell communication lists:
Nectin1 (Nectin-1): listed by CellChatDB v2, ConnectomeDB2025; NECTIN signalling; cell-cell contact; PMID 23027581, 17971293, 30759143
Pvr: listed by Baccin 2020, ConnectomeDB2025; membrane ligand; curators' verdict: correct; PMID 15034010, 17971293, 24658051
A0A668KLC0: listed by OmniPath ligrecextra; PMID 17971293, 23027581, 26927206, 30759143